Organism: Erythrobacter litoralis (strain HTCC2594)

Sub-pathway: chorismate from D-erythrose 4-phosphate and phosphoenolpyruvate
Step 7 of 7: Chorismate synthase, gene aroC (ELI_10445), UniProt Q2N810, EC 4.2.3.5
  5-O-(1-carboxyvinyl)-3-phosphoshikimate = chorismate + phosphate [RHEA:21020]
  Cofactors: FMNH2
  Function: Catalyzes the anti-1,4-elimination of the C-3 phosphate and the C-6 proR hydrogen from 5-enolpyruvylshikimate-3-phosphate (EPSP) to yield chorismate, which is the branch point compound that serves as the starting substrate for the three terminal pathways of aromatic amino acid biosynthesis. This reaction introduces a second double bond into the aromatic ring system.
  Evidence for the pathway: by sequence model

Pathway: chorismate biosynthesis (metabolic intermediate biosynthesis) in Erythrobacter litoralis (strain HTCC2594).
